Curated chemical-gene interactions, Comparative Toxicogenomics Database
Organism: Oryctolagus cuniculus

Interactions in context:
- Adenosine Diphosphate inhibits the reaction [[GAPDH protein co-treated with the compound co-treated with Glyceraldehyde 3-Phosphate co-treated with Glutathione] results in increased reduction of sodium arsenite analog] (PMID 15788719)
- Adenosine Triphosphate inhibits the reaction [[GAPDH protein co-treated with the compound co-treated with Glyceraldehyde 3-Phosphate co-treated with Glutathione] results in increased reduction of sodium arsenite analog] (PMID 15788719)
- [GAPDH protein co-treated with acetyl phosphate co-treated with the compound co-treated with Dithiothreitol] results in increased reduction of sodium arsenate analog (PMID 19474219)
- [GAPDH protein co-treated with acetyl phosphate co-treated with the compound co-treated with Glutathione] results in increased reduction of sodium arsenate analog (PMID 19474219)
- [GAPDH protein co-treated with acetyl phosphate co-treated with the compound co-treated with Mercaptoethanol] results in increased reduction of sodium arsenate analog (PMID 19474219)
- [GAPDH protein co-treated with acetyl phosphate co-treated with the compound co-treated with Succimer] results in increased reduction of sodium arsenate analog (PMID 19474219)
- [GAPDH protein co-treated with acetyl phosphate co-treated with the compound co-treated with Unithiol] results in increased reduction of sodium arsenate analog (PMID 19474219)
- [GAPDH protein co-treated with the compound co-treated with Glyceraldehyde 3-Phosphate co-treated with Glutathione] results in increased reduction of sodium arsenite analog (PMID 15788719)
- [Glyceraldehyde 3-Phosphate co-treated with the compound] inhibits the reaction [heptelidic acid results in decreased activity of GAPDH protein] (PMID 15788719)
- heptelidic acid inhibits the reaction [[GAPDH protein co-treated with acetyl phosphate co-treated with the compound co-treated with Glutathione] results in increased reduction of sodium arsenate analog] (PMID 19474219)
- heptelidic acid inhibits the reaction [[GAPDH protein co-treated with the compound co-treated with Glyceraldehyde 3-Phosphate co-treated with Glutathione] results in increased reduction of sodium arsenite analog] (PMID 15788719)
- the compound analog inhibits the reaction [[GAPDH protein co-treated with the compound co-treated with Glyceraldehyde 3-Phosphate co-treated with Glutathione] results in increased reduction of sodium arsenite analog] (PMID 15788719)
- NADP inhibits the reaction [[GAPDH protein co-treated with the compound co-treated with Glyceraldehyde 3-Phosphate co-treated with Glutathione] results in increased reduction of sodium arsenite analog] (PMID 15788719)

Effects on cell and tissue processes:
- [Hydrogen Peroxide results in increased positive regulation of the compound metabolic process] which results in increased abundance of the compound, in Endothelial Progenitor Cells, Cells, Cultured (PMID 31276434)
- N-(oxo-5,6-dihydrophenanthridin-2-yl)-N,N-dimethylacetamide hydrochloride inhibits the reaction [[Hydrogen Peroxide results in increased positive regulation of the compound metabolic process] which results in decreased abundance of the compound], in Endothelial Progenitor Cells, Cells, Cultured (PMID 31276434)

Compound: NAD (MeSH D009243)
